Pathway: fatty acid biosynthesis
Organism: Mycosarcoma maydis (Corn smut fungus) (Ustilago maydis)

Class: Lipid metabolism

Member: Very-long-chain 3-oxoacyl-CoA reductase, gene UMAG_04441, UniProt Q4P622, EC 1.1.1.330
  a very-long-chain (3R)-3-hydroxyacyl-CoA + NADP(+) = a very-long-chain 3-oxoacyl-CoA + NADPH + H(+) [RHEA:48680]
  Location: Endoplasmic reticulum membrane; Single-pass membrane protein
  Function: Component of the microsomal membrane bound fatty acid elongation system, which produces the 26-carbon very long-chain fatty acids (VLCFA) from palmitate. Catalyzes the reduction of the 3-ketoacyl-CoA intermediate that is formed in each cycle of fatty acid elongation. VLCFAs serve as precursors for ceramide and sphingolipids.
  Evidence for the pathway: by similarity
